Drug: Spectinomycin (INN)
KEGG drug D08526
Also called: Adspec (TN); Prospec (TN)

Properties
  Formula: C14H24N2O7
  Exact mass: 332.1584
  Mol weight: 332.35
  Source: Streptomyces spectabilis

Efficacy
  Antibacterial, Protein biosynthesis inhibitor

Targets
  30S ribosomal subunit

Pathways of the targets
  Ribosome (ko03010)

Class
  Antibacterial
  DG01447  Aminoglycoside antibiotic

Classification
  Anatomical Therapeutic Chemical (ATC) classification > J ANTIINFECTIVES FOR SYSTEMIC USE > J01 ANTIBACTERIALS FOR SYSTEMIC USE > J01X OTHER ANTIBACTERIALS > J01XX Other antibacterials > J01XX04 Spectinomycin
  Drug groups > Antibacterial > DG01447  Aminoglycoside antibiotic > DG00634  Spectinomycin
  Antimicrobials > Antibacterials > Protein biosynthesis inhibitor > Aminoglycoside

Comment
  Same as: C02078
  ATC code: J01XX04
  Chemical structure group: DG00634
  Product (DG00634): D00869<JP>

Cross-references
  CAS: 1695-77-8
  PubChem: 96025211
  PDB-CCD: SCM[PDBj]
  LigandBox: D08526
  NIKKAJI: J7.562K
